Curated chemical-gene interactions, Comparative Toxicogenomics Database
Organism: Chlorocebus aethiops

The compound results in decreased activity of protein:
- ACHE (PMID 20887765)

Compound: VX-agent (MeSH C009680)
